A drug

[Properties]
Formula: C12H10O
Exact mass: 170.0732
Mol weight: 170.21

[Efficacy]
Disinfectant

Name of this drug: Phenylphenol
KEGG drug D08367
Also called: 2-Phenylphenol; Amocid (TN)

[Comment]
Same as: C02499

[Cross-references]
CAS: 90-43-7
PubChem: 96025053
PDB-CCD: CH9[PDBj]
LigandBox: D08367
NIKKAJI: J3.555F
